Anhydromuropeptide Recycling (MetaCyc pathway class)

ModelSEED biochemistry holds 18 reactions in this class.

Broader classes: Sugar Derivative Degradation; Secondary Metabolite Degradation; Degradation/Utilization/Assimilation

Pathways whose reactions all fall in this class (2):
- anhydromuropeptides recycling I (15 reactions)
- anhydromuropeptides recycling II (9 reactions)